A human disease entry

Genes
* RB1 (mutation) (RB transcriptional corepressor 1)
* MDM4 (amplification) (MDM4 regulator of p53)
* MDM2 (amplification) (MDM2 proto-oncogene)
* KIF14 (amplification) (kinesin family member 14)
* CDH11 (loss) (cadherin 11)
* p16/INK (loss) (cyclin dependent kinase inhibitor 2A)

Drugs
* Cyclophosphamide

Name of this disease: Retinoblastoma
KEGG disease H01513
Category: Cancer

The retinoblastoma is an eye tumor of childhood that arises in the retina and represents the most common intraocular malignancy of infancy and childhood. Tumor formation usually begins with mutation in both alleles of the retinoblastoma tumor suppressor gene RB1, followed by a series of other genetic alterations that correlate with the clinical stage and pathologic findings of the tumor. In retinoblastoma, mutation of RB1 leads to dysfunction or absence of the Rb protein. These mutations promote tumour development by deregulating the E2F family of transcription factors leading to uncontrolled cell cycle progression.

Classification
* Human diseases in ICD-11 classification > 02 Neoplasms > Malignant neoplasms, except primary neoplasms of lymphoid, haematopoietic, central nervous system or related tissues > Malignant neoplasms, stated or presumed to be primary, of specified sites, except of lymphoid, haematopoietic, central nervous system or related tissues > Malignant neoplasms of eye or ocular adnexa > 2D02  Malignant neoplasm of retina
* Cancer-associated carbohydrates [br08441.html]

Cross-references
* ICD-11: 2D02.2
* MeSH: D012175
* OMIM: 180200

References
* Mendoza PR and Grossniklaus HE. The Biology of Retinoblastoma. Prog Mol Biol Transl Sci 134:503-16 (2015) PMID:26310174 [description, pathway, gene, drug]
* Jenkinson H. Retinoblastoma: diagnosis and management--the UK perspective. Arch Dis Child 100:1070-5 (2015) PMID:25940424 [description, drug]
* Dimaras H et al. Retinoblastoma. Lancet 379:1436-46 (2012) PMID:22414599 [pathway, gene, marker, drug]
* Eagle RC Jr. The pathology of ocular cancer. Eye (Lond) 27:128-36 (2013) doi:10.1038/eye.2012.237
* Benavente CA and Dyer MA. Genetics and epigenetics of human retinoblastoma. Annu Rev Pathol 10:547-62 (2015) doi:10.1146/annurev-pathol-012414-040259
* Hernando E et al. Rb inactivation promotes genomic instability by uncoupling cell cycle progression from mitotic control. Nature 430:797-802 (2004) doi:10.1038/nature02820
